AminoAcids ArgProMetabolism in Plasmodium falciparum
Subsystem of Plata2010_P_falciparum_iTH366 (BioModels MODEL1007060000), a genome-scale metabolic model of Plasmodium falciparum. It holds 8 reactions and 8 genes.

reaction | equation | compartment | EC | gene rule | PMID
Arginine-tRNA_ligase | L Arginine + ATP_C10H12N5O13P3 + tRNA Arg R => AMP_C10H12N5O7P + L Arginyl tRNA Arg + Diphosphate_HO7P2 | cytosol | 6.1.1.19 | PFL0900c | -
arginase | L Arginine + H2O_H2O => Ornithine_C5H13N2O2 + Urea_CH4N2O | cytosol | 3.5.3.1 | PFI0320w | -
ornithine_aminotransferase | 2 Oxoglutarate + Ornithine_C5H13N2O2 => L Glutamate + L Glutamate 5 semialdehyde | cytosol | 2.6.1.13 | PFF0435w | -
G5SADr | L Glutamate 5 semialdehyde <=> 1 Pyrroline 5 carboxylate + H_H + H2O_H2O | cytosol | - | - | -
pyrroline-5-carboxylate_reductase | 1 Pyrroline 5 carboxylate + 2 H_H + Nicotinamide adenine dinucleotide phosphate reduced => NADP+ + L Proline | cytosol | 1.5.1.2 | MAL13P1_284 | -
Proline-tRNA_ligase | ATP_C10H12N5O13P3 + L Proline + tRNA Pro R => AMP_C10H12N5O7P + Diphosphate_HO7P2 + L Prolyl tRNA Pro | cytosol | 6.1.1.15 | (PFI1240c) or (PFL0670c) | -
membrane alanyl aminopeptidase | H2O_H2O + L Prolinylglycine => Glycine_C2H5NO2 + L Proline | cytosol | 3.4.11.2 | MAL13P1_56 | -
amino-acid_N-acetyltransferase | Acetyl CoA + L Glutamate => N Acetyl L glutamate + CoA + H_H | cytosol | 2.3.1.1 | PFA0465c | -

Genes: PFI0320w, PFL0900c, PFF0435w, MAL13P1_284, PFI1240c, PFL0670c, PFA0465c, MAL13P1_56